# PCNA-RFC2-5 complex

Organism: Homo sapiens
Source: CORUM
Purification: anti tag coimmunoprecipitation
Reference: PMID 12171929

Subunits (5):
- PCNA (proliferating cell nuclear antigen): Proliferating cell nuclear antigen
- RFC5 (replication factor C subunit 5): Replication factor C subunit 5
- RFC4 (replication factor C subunit 4): Replication factor C subunit 4
- RFC2 (replication factor C subunit 2): Replication factor C subunit 2
- RFC3 (replication factor C subunit 3): Replication factor C subunit 3

Functions: nucleus; DNA replication
